Pathway figure: MiR-503 targeting HMGA2 and inactivating WNT signaling pathway
Paper: MiR-503 suppresses cell proliferation and invasion of gastric cancer by targeting HMGA2 and inactivating WNT signaling pathway. Wenjing Li, et al. Cancer Cell Int. 2019;19:164. PMC6570880, Fig. 8
Text mining of the figure suggests these Homo sapiens genes: WNT3, WNT5A, WNT2, WNT5B, WNT6, WNT8B, WNT7A, WNT7B, WNT3A, WNT16, WNT10B, WNT11, WNT8A, HMGA2, WNT4, WNT1, WNT10A, WNT2B, WNT9A, WNT9B

Caption: MiR-503 suppresses cell proliferation and invasion of gastric cancer by targeting HMGA2 and inactivating WNT signaling pathway
